EC 3.4.22.29: picornain 2A

Other names: picornavirus endopeptidase 2A; poliovirus protease 2A; rhinovirus protease 2A
Class: Hydrolases (EC 3.-.-.-) > Acting on peptide bonds (peptidases) (EC 3.4.-.-) > Cysteine endopeptidases (EC 3.4.22.-)
Reaction catalysed:
- Selective cleavage of Tyr-|-Gly bond in the picornavirus polyprotein
Comments:
- From entero- and rhinoviruses.
- Smaller than the homologous virus picornain 3C.
- Belongs to peptidase family C3.
Cofactors recorded on its proteins: Mg(2+) (45)

Swiss-Prot proteins (45 in 45 organisms):
- Bovine enterovirus (strain VG-5-27) (BEV): P12915
- Coxsackievirus A16 (strain G-10): Q65900
- Coxsackievirus A16 (strain Tainan/5079/98): Q9QF31
- Coxsackievirus A21 (strain Coe): P22055
- Coxsackievirus A24 (strain EH24/70): P36290
- Coxsackievirus A9 (strain Griggs): P21404
- Coxsackievirus B1 (strain Japan): P08291
- Coxsackievirus B2 (strain Ohio-1): Q9YLG5
- Coxsackievirus B3 (strain Nancy): P03313
- Coxsackievirus B3 (strain Woodruff): Q66282
- Coxsackievirus B4 (strain E2) (CVB4): Q86887
- Coxsackievirus B4 (strain JVB / Benschoten / New York/51): P08292
- Coxsackievirus B5 (strain Peterborough / 1954/UK/85): Q03053
- Coxsackievirus B6 (strain Schmitt): Q9QL88
- Echovirus 1 (strain Human/Egypt/Farouk/1951) (E-1): O91734
- Echovirus 11 (strain Gregory): P29813
- Echovirus 12 (strain Travis): Q66575
- Echovirus 30 (strain Bastianni): Q9WN78
- Echovirus 5 (strain Noyce): Q9YLJ1
- Echovirus 6 (strain Charles): Q66474
- Echovirus 9 (strain Barty): Q66577
- Echovirus 9 (strain Hill): Q66849
- Human enterovirus 70 (strain J670/71) (EV70) (EV-70): P32537
- Human enterovirus 71 (EV71) (EV-71): B9VUU3
- Human enterovirus 71 (strain 7423/MS/87) (EV71) (EV-71): Q66479
- Human enterovirus 71 (strain USA/BrCr/1970) (EV71) (EV-71): Q66478
- Human enterovirus D68 (EV68) (EV-68): Q68T42
- Human rhinovirus 14 (HRV-14): P03303
- Human rhinovirus 16 (HRV-16): Q82122
- Human rhinovirus 1A (HRV-1A): P23008
- Human rhinovirus 1B (HRV-1B): P12916
- Human rhinovirus 2 (HRV-2): P04936
- Human rhinovirus 3 (HRV-3): Q82081
- Human rhinovirus A serotype 89 (strain 41467-Gallo) (HRV-89): P07210
- Human rhinovirus C (strain C15) (HRV-C15): E5D8F2
- Poliovirus type 1 (strain Mahoney): P03300
- Poliovirus type 1 (strain Sabin): P03301
- Poliovirus type 2 (strain Lansing): P06210
- Poliovirus type 2 (strain W-2): P23069
- Poliovirus type 3 (strain 23127): P06209
- Poliovirus type 3 (strains P3/Leon/37 and P3/Leon 12A[1]B): P03302
- Porcine enterovirus 9 (strain UKG/410/73): O41174
- Porcine sapelovirus (strain V13) (PSV) (Porcine enterovirus 8): Q8JJT0
- Swine vesicular disease virus (strain H/3 '76) (SVDV): P16604
- Swine vesicular disease virus (strain UKG/27/72) (SVDV): P13900
